Text mining of the figure suggests these Homo sapiens genes: STK11, CPT1A, CPT2, CHPT1, PPARA, ATP8A2, PRLR, PTP4A3

Caption: Proposed mechanism by which PRL may affect CPT1 enzyme activity in breast cancer cells. PRL signaling may alter CPT1 enzyme activity in two distinct manners, with potential cross-talk. In 1), PRL mediates its effect through LKB1, resulting in activation of the AMPK pathway via phosphorylation of AMPKα at Thr172 (pAMPKα) and inactivation of ACC (pACC), culminating in increased CPT1 enzyme activity. In 2), PRL either directly, or indirectly through the activation of AMPK, induces PPARα to increase CPT1A expression, resulting in changes at both the mRNA and protein levels, thereby increasing CPT1 enzyme activity. Dashed arrows and ?s indicate components of the pathway(s) that remain to be conclusively established.
Paper: Establishing a relationship between prolactin and altered fatty acid β-Oxidation via carnitine palmitoyl transferase 1 in breast cancer cells. Katja Linher-Melville, et al. BMC Cancer. 2011;11:56-56. PMC3041778, F8
Pathway figure: Proposed mechanism by which PRL may affect CPT1 enzyme activity in breast cancer cells
